delphinidin 3-O-glucosyl-5-O-caffeoylglucoside (cpd24994) in ModelSEED biochemistry

formula C36H36O20, charge 0, mass 788.0; SMILES O=C(C=Cc1ccc(O)c(O)c1)OC[C@H]1O[C@@H](Oc2cc([O-])cc3[o+]c(-c4cc(O)c(O)c(O)c4)c(O[C@@H]4O[C@H](CO)[C@@H](O)[C@H](O)[C@H]4O)cc23)[C@H](O)[C@@H](O)[C@@H]1O; InChIKey IKPXCKVGTSPZDV-QHVGLBQHSA-N

MetaCyc CPD-7960

Formed in:
- Caffeoyl-CoA + Delphin <=> CoA + delphinidin 3-O-glucosyl-5-O-caffeoylglucoside (rxn24710, EC 2.3.1.153)
Consumed in:
- delphinidin 3-O-glucosyl-5-O-caffeoylglucoside + UDP-GLUCOSE => UDP + H+ + delphinidin 3-O-glucosyl-5-O-caffeoylglucoside-3'-O-glucoside (rxn24711, EC 2.4.1.-)
- UDP-glucose + delphinidin 3-O-glucosyl-5-O-caffeoylglucoside => UDP + H+ + delphinidin 3-O-glucosyl-5-O-caffeoylglucoside-3'-O-glucoside (rxn37350, EC 2.4.1.-)